Candidate Homo sapiens genes, from OCR of the figure and alias matching: APC, MR1, CD4, CCR5, CCR6, CCR9, CXCR6, CD69, CD28

Caption: This figure illustrates the two activation pathways of MAIT cells and the functions of their two main subtypes at present. First, regarding activation, two activation pathways are presented here: the ligand pathway and the cytokine pathway. In the ligand pathway, APCs produce MR1, and intestinal microorganisms generate 5-OP-RU. The combination of the two activates MAIT cells. In the cytokine pathway, APCs, stimulated by viral infection and inflammation, produce IL-12 and IL-18 to activate MAIT cells. In the middle, the surface proteins (TCR Vα7.2, Jα33, CD3, CD161), chemokine receptors (CCR5, CCR6, CCR9, CXCR6), activation-related surface proteins (IL-12R, IL-18R, CD28, CD69), and core transcription factors (T-bet, RORγt) of MAIT cells are presented. The MAIT1 phenotype is mainly mediated by the transcription factor T-bet, which exerts antiviral and cytotoxic effects by secreting GzB, TNF-α, and IFN-γ. The MAIT17 subtype is mainly mediated by the transcription factor RORγt and exerts pro-inflammatory and anti-infective effects by secreting IL-17A
Paper: Mucosal-associated invariant T cells and the gut–kidney axis: a review. Xu Zhang, et al. Clin Kidney J. 2026 Feb;19(2). PMC12865311, F1
Pathway figure: This figure illustrates the two activation pathways of MAIT cells and the functions of their two main subtypes at present
